Organism: Homo sapiens
Source: HGNC, mainclass

Members (14):
1. ERV3-1, ERVFC1-1, ERVFRD-1, ERVH48-1, ERVK-19, ERVK-21, ERVK-6, ERVK-8, ERVMER34-1, ERVPABLB-1, ERVS71-1, ERVV-1, ERVV-2, ERVW-1

Category: Envelope ERV derived genes